Reaction: NADH (MNXM10) + H(+) (MNXM1) + alpha-L-arabinofuranose (MNXM735718) = L-arabinitol (MNXM740330) + NAD(+) (MNXM8)
Mass and charge balanced.

The same reaction in each source database:
- ModelSEED: NAD + L-Lyxitol = NADH + H+ + alpha-L-Arabinose

Names: L-Arabitol:NAD+ 1-oxidoreductase; R01758; aldose reductase
EC numbers: 1.1.1.21 (aldose reductase)
Source identifiers: ModelSEED rxn15239
MetaNetX MNXR173233
